tesmilifene
Homo sapiens, Comparative Toxicogenomics Database, MeSH C043062

Tesmilifene results in decreased expression of protein:
- CD33, CD40, CD86, ITGAX, PTPRC (PMID 11306145)
- CD14, ITGA4, LRP1 (PMID 11556524)
